L-lysine biosynthesis via DAP pathway in Acaryochloris marina (strain MBIC 11017)

Class: Amino-acid biosynthesis

Sub-pathway: (S)-tetrahydrodipicolinate from L-aspartate
Step 3 of 4: 4-hydroxy-tetrahydrodipicolinate synthase, gene dapA (AM1_3445), UniProt B0C142, EC 4.3.3.7
  L-aspartate 4-semialdehyde + pyruvate = (2S,4S)-4-hydroxy-2,3,4,5-tetrahydrodipicolinate + H2O + H(+) [RHEA:34171]
  Location: Cytoplasm
  Function: Catalyzes the condensation of (S)-aspartate-beta-semialdehyde [(S)-ASA] and pyruvate to 4-hydroxy-tetrahydrodipicolinate (HTPA).
  Evidence for the pathway: by sequence model
Step 4 of 4: 4-hydroxy-tetrahydrodipicolinate reductase, gene dapB (AM1_5551), UniProt B0CE31, EC 1.17.1.8
  (S)-2,3,4,5-tetrahydrodipicolinate + NAD(+) + H2O = (2S,4S)-4-hydroxy-2,3,4,5-tetrahydrodipicolinate + NADH + H(+) [RHEA:35323]
  (S)-2,3,4,5-tetrahydrodipicolinate + NADP(+) + H2O = (2S,4S)-4-hydroxy-2,3,4,5-tetrahydrodipicolinate + NADPH + H(+) [RHEA:35331]
  Location: Cytoplasm
  Evidence for the pathway: by sequence model

Sub-pathway: LL-2,6-diaminopimelate from (S)-tetrahydrodipicolinate (aminotransferase route)
Step 1 of 1: LL-diaminopimelate aminotransferase, gene dapL (AM1_1880), UniProt B0CDH5, EC 2.6.1.83
  (2S,6S)-2,6-diaminopimelate + 2-oxoglutarate = (S)-2,3,4,5-tetrahydrodipicolinate + L-glutamate + H2O + H(+) [RHEA:23988]
  Cofactors: pyridoxal 5'-phosphate
  Evidence for the pathway: by sequence model

Sub-pathway: DL-2,6-diaminopimelate from LL-2,6-diaminopimelate
Step 1 of 1: Diaminopimelate epimerase, gene dapF (AM1_2349), UniProt B0C312, EC 5.1.1.7
  (2S,6S)-2,6-diaminopimelate = meso-2,6-diaminopimelate [RHEA:15393]
  Location: Cytoplasm
  Function: Catalyzes the stereoinversion of LL-2,6-diaminopimelate (L,L-DAP) to meso-diaminopimelate (meso-DAP), a precursor of L-lysine and an essential component of the bacterial peptidoglycan.
  Evidence for the pathway: by sequence model
